Putrescine biosynthesis via agmatine pathway in Edwardsiella ictaluri (strain 93-146)

Class: Amine and polyamine biosynthesis

Sub-pathway: putrescine from agmatine
Step 1 of 1: Agmatinase, gene speB (NT01EI_3373), UniProt C5BAV1, EC 3.5.3.11
  agmatine + H2O = urea + putrescine [RHEA:13929]
  Cofactors: Mn(2+)
  Function: Catalyzes the formation of putrescine from agmatine.
  Evidence for the pathway: by sequence model
